MNXR191931: RXN-7065.c

Reaction: UDP (MNXM1102128) + H(+) (MNXM1) + curcumin 4'-O-beta-D-gentiobiosyl 4''-O-beta-D-glucoside (MNXM8469) = Curcumin diglucoside (MNXM1108431) + UDP-alpha-D-glucose (MNXM1364019)
Mass and charge balanced.
Compounds:
- UDP (MNXM1102128; chebi:58223), C9H11N2O12P2, charge -3, SMILES O=C1C=CN([C@@H]2O[C@H](COP(=O)([O-])OP(=O)([O-])[O-])[C@@H](O)[C@H]2O)C(=O)N1
- H(+) (MNXM1; mnx:PROTON), H, charge 1, SMILES [H+]
- curcumin 4'-O-beta-D-gentiobiosyl 4''-O-beta-D-glucoside (MNXM8469; metacycM:CPD-6625), C39H50O21, charge 0, SMILES COC1=CC(/C=C/C(=O)/C=C(O)/C=C/C2=CC(OC)=C(O[C@@H]3O[C@H](CO)[C@@H](O)[C@H](O)[C@H]3O)C=C2)=CC=C1O[C@@H]1O[C@H](CO[C@@H]2O[C@H](CO)[C@@H](O)[C@H](O)[C@H]2O)[C@@H](O)[C@H](O)[C@H]1O
- Curcumin diglucoside (MNXM1108431; chebi:81315), C33H40O16, charge 0, SMILES COC1=C(O[C@@H]2O[C@H](CO)[C@@H](O)[C@H](O)[C@H]2O)C=CC(/C=C/C(=O)/C=C(O)/C=C/C2=CC(OC)=C(O[C@@H]3O[C@H](CO)[C@@H](O)[C@H](O)[C@H]3O)C=C2)=C1
- UDP-alpha-D-glucose (MNXM1364019; chebi:58885), C15H22N2O17P2, charge -2, SMILES O=C1C=CN([C@@H]2O[C@H](COP(=O)([O-])OP(=O)([O-])O[C@H]3O[C@H](CO)[C@@H](O)[C@H](O)[C@H]3O)[C@@H](O)[C@H]2O)C(=O)N1
EC numbers: 2.4.1; 2.4.1.-

The same reaction in each source database:
- MetaCyc RXN-7065: UDP-alpha-D-glucose + curcumin diglucoside => H+ + curcumin 4'-O-beta-D-gentiobiosyl 4''-O-beta-D-glucoside + UDP
- ModelSEED rxn24234 (RXN-7065.c): Curcumin diglucoside + UDP-GLUCOSE = UDP + curcumin 4'-O-beta-D-gentiobiosyl 4''-O-beta-D-glucoside
- ModelSEED rxn37278 (RXN-7065.c.metaexp.CPD-12575): UDP-glucose + Curcumin diglucoside = UDP + curcumin 4'-O-beta-D-gentiobiosyl 4''-O-beta-D-glucoside
